Naphazoline hydrochloride
KEGG compound C07898

Properties
- Formula: C14H14N2. HCl
- Exact mass: 246.0924
- Mol weight: 246.7353

Comment
- Same as: D00743

Cross-references
- CAS: 550-99-2
- PubChem: 10100
- ChEBI: 7470
- NIKKAJI: J262.810D
